Type: protein
Organism: Homo sapiens

Targets:
- [this protein] up-regulates the activity of GNA15 by binding. PMID 37742189
- [this protein] up-regulates the activity of GNAI1 by binding. PMID 31160049
- [this protein] up-regulates the activity of GNAI3 by binding. PMID 31160049
- [this protein] up-regulates the activity of GNAL by binding. PMID 31160049
- [this protein] up-regulates the activity of GNAO1 by binding. PMID 37742189
- [this protein] up-regulates the activity of GNAQ by binding. PMID 37742189, PMID 31160049
- [this protein] up-regulates the activity of GNAS by binding. PMID 31160049

Regulator: AVPR1B
Identifier: P47901
Protein name: Vasopressin V1b receptor